PFAS-induced post-translational modifications:
Importance of post-translational protein modifications in PFAS toxicity. Narukkottil Safreena, et al. Toxicology. 2025 Dec;518(NA). PMC12364542, F2

PFAS regulates various signaling pathways by altering the phosphorylation states of key proteins involved. These changes subsequently affect downstream signaling pathways, such as JNK, ERK, and NF-κB, and cause apoptosis, neurotoxicity, and blood-brain barrier (BBB) disruption. Increased phosphorylation of ERK triggers autophagic pathways, ultimately leading to apoptosis. Phosphorylated PKD and p38 contribute to the disruption of tight junctions and the blood-brain barrier. Additionally, the activation of JAK/STAT and NF-κB pathways promotes cytokine release and neuroinflammation. P-Phosphorylation; Ub-Ubiquitylation

Possible Homo sapiens genes, matched automatically to the figure's text: PFAS, JAK2, STAT3
